Reaction: malonate (MNXM730881) [side 1] + chloride (MNXM735978) [side 2] = malonate (MNXM730881) [side 2] + chloride (MNXM735978) [side 1]
Mass and charge balanced. Transport between compartments.
Compounds:
- malonate (MNXM730881; chebi:15792), C3H2O4, charge -2, SMILES O=C([O-])CC(=O)[O-]
- chloride (MNXM735978; chebi:17996), Cl, charge -1, SMILES [Cl-]

The same reaction in each source database:
- BiGG: Chloride [cytosol] + Malonate; propanedioate [extracellular] = Chloride [extracellular] + Malonate; propanedioate [cytosol]
- VMH: Chloride [extracellular] + Malonate [cytosol] => Chloride [cytosol] + Malonate [extracellular]

Names: Malonate Transport, Antiport with Chloride

Source identifiers: BiGG HC00319t1, VMH HC00319t1
MetaNetX MNXR158080
